Source: MetaCyc pathway diagram

Processes:
1. lactose + H2O => D-glucopyranose + β-D-galactose
   catalysed by: β-galactosidase; LacZ (needs or is activated by Mg2+) (inhibited by cysteamine, propan-1-ol, D-galactal, D-galactosylamine, β-D-galactopyranosyl trimethylammonium bromide, β-D-galactose, ethanolamine, phenyl-1-thio-β-D-galactopyranoside, 2-phenylethyl β-D-thiogalactopyranoside, ethylenediamine, o-nitrophenol β-thiogalactoside, a heavy metal ion, isopropyl β-D-galactopyranoside, a chelator, (1/2,5,6)-2-(3-azibutylthio)-5,6-epoxy-3-cyclohexen-1-ol, an alkylmercury, 2-deoxy-2-fluoro-β-D-galactopyranosyl fluoride, 5-amino-5-deoxy-D-galactopyranoside, 1-ethyl-3-(3-dimethylaminopropyl)-carbodiimide, 2-mercaptoethanol, 2-aminogalactopyranose, 1,5-dideoxy-1,5-imino-D-galactitol, conduritol C cis-epoxide); LacA; LPH (inhibited by phlorizin, tris)

This is the pathway lactose degradation III

Identifier: BGALACT-PWY
